# PKG

Organism: Mus musculus
Source: iPTMnet
Note: the organism is that of the substrates

Substrates (phosphorylation sites) (5):
- Ryr1 (ryanodine receptor 1, skeletal muscle): S2844 (UniProt); PMID 18268335
- Vasp (vasodilator-stimulated phosphoprotein): S235 (UniProt); PMID 10882740
- Gkap1 (G kinase anchoring protein 1): S106 (UniProt); PMID 10671526
- Aqp4 (aquaporin 4): S111 (UniProt); PMID 18286643
- Smtnl1 (smoothelin-like 1): S301 (UniProt); PMID 15327999
